Disease: Mitochondrial disease
KEGG disease H01427
Category: Inherited metabolic disorder

Mitochondrial diseases are clinically heterogeneous group of disorders that arise as a result of dysfunction of the mitochondria. They can be caused by mutation of genes encoded by either nuclear DNA or mitochondrial DNA. While some mitochondrial disorders only affect a single organ, most of them involve multiple organ systems and often present with prominent neurologic and myopathic features.

[Subgroups]
- Complex I deficiency
- Complex II deficiency
- Complex III deficiency
- COX deficiency
- Combined oxidative phosphorylation deficiency
- ATP synthase deficiency
- Mitochondrial DNA depletion syndrome
- MLASA
- MELAS syndrome
- Leigh syndrome
- Kearns-Sayre syndrome
- Leber hereditary optic atrophy
- LDYT
- Mitochondrial phosphate carrier deficiency
- Progressive external ophthalmoplegia
- MERRF syndrome
- GRACILE syndrome
- Infantile liver failure
- MIRAS
- Multiple mitochondrial dysfunctions syndrome
- Diseases of the TCA cycle
- Disorders of mitochondrial fatty acid oxidation
- Mohr-Tranebjaerg syndrome
- Bjornstad syndrome

[Classification]
- Human diseases in ICD-11 classification > 05 Endocrine, nutritional or metabolic diseases > Metabolic disorders > Inborn errors of metabolism > 5C53  Inborn errors of energy metabolism

[Comment]
- For details, please refer to each entry. See also H00473 Mitochondrial respiratory chain deficiencies.

[Cross-references]
- ICD-11: 5C53
- MeSH: D028361

[References]
- Chinnery PF. Mitochondrial Disorders Overview GeneReviews (1993)
